# MKKS-BBS12 complex

Organism: Homo sapiens
Source: CORUM
Cell line: HEK 293T cells
Purification: coimmunoprecipitation
Reference: PMID 26900326

Subunits (2):
- BBS12 (Bardet-Biedl syndrome 12): Chaperonin-containing T-complex member BBS12
- MKKS (MKKS centrosomal shuttling protein): Molecular chaperone MKKS

Synonyms: BBS6-BBS12 complex
Functions: cilium; cilium assembly
